EC 2.4.1.58: lipopolysaccharide glucosyltransferase I (BRENDA)
Reaction: UDP-glucose + lipopolysaccharide = UDP + D-glucosyl-lipopolysaccharide
Class: Transferases > Glycosyltransferases > Hexosyltransferases
Synonyms: alpha-(1-5)-glucosyltransferase, glucosyltransferase, lipopolysaccharide, glucosyltransferase, uridine diphosphoglucose-lipopolysaccharide, glycosyltransferase, lgt6, Lic2B, lipooligosaccharide glycosyltransferase, lipopolysaccharide glucosyltransferase, UDP-glucose(heptosyl) LPS alpha-1,3-glucosyltransferase, UDPglucose:(heptosyl)lipopolysaccharide 1,3-glucosyltransferase, UDPglucose:lipopolysaccharide glucosyltransferase I, uridine diphosphate glucose:lipopolysaccharide glucosyltransferase I, uridine diphosphoglucose-lipopolysaccharide glucosyltransferase
MetaCyc pathways: lipid A-core biosynthesis (E. coli K-12)

Muller, E.; Hinckley, A.; Rothfield, L. Studies of phospholipid-requiring bacterial enzymes. III. Purification and properties of uridine diphosphate glucose:lipopolysaccharide glucosyltransferase I (1972), J. Biol. Chem., 247, 2614-2622.
Organisms: Salmonella enterica subsp. enterica serovar Typhimurium, Salmonella enterica subsp. enterica serovar Typhimurium G30A
Natural substrates and products: UDPglucose + lipopolysaccharide -> UDP + D-glucosyllipopolysaccharide (addition of glucose during the biosynthesis of the lipopolysaccharide component of the cell envelope) [Salmonella enterica subsp. enterica serovar Typhimurium]
Substrates and products: poor sugar donor: UDPgalactose, no sugar donors: TDPglucose, CDPglucose, ADPglucose, GDPmannose, glucose, glucose-1-phosphate, galactose, alpha-methylglucoside, beta-methylglucoside, no sugar acceptors: lipopolysaccharides from Salmonella typhimurium G30A, G30G, G30, TV119, LT2 [Salmonella enterica subsp. enterica serovar Typhimurium, Salmonella enterica subsp. enterica serovar Typhimurium G30A]; UDPglucose + lipopolysaccharide -> UDP + D-glucosyllipopolysaccharide (core region of the lipopolysaccharide) [Salmonella enterica subsp. enterica serovar Typhimurium, Salmonella enterica subsp. enterica serovar Typhimurium G30A]; UDPglucose + lipopolysaccharide -> UDP + D-glucosyllipopolysaccharide (UDPglucose is the only effective glucosyl donor) [Salmonella enterica subsp. enterica serovar Typhimurium, Salmonella enterica subsp. enterica serovar Typhimurium G30A]; UDPglucose + lipopolysaccharide -> UDP + D-glucosyllipopolysaccharide (glucose is transferred only to the glucose-deficient lipopolysaccharide obtained from Salmonella typhimurium SL1032, a strain lacking the glucosyl transferase system, transfers glucose to the L-glycero-D-mannoheptosyl residue, maximum incorporation of 0.5 mol glucose per mol of heptose) [Salmonella enterica subsp. enterica serovar Typhimurium]
Metals and ions: Ba2+ (requires divalent cation, in decreasing order of effectiveness: Mg2+, Ba2+, Ca2+, Co2+, relative activities: Mg2+: 1.0, Ba2+: 0.77, Ca2+: 0.65, Co2+: 0.31) [Salmonella enterica subsp. enterica serovar Typhimurium]; Ca2+ (requires divalent cation, in decreasing order of effectiveness: Mg2+, Ba2+, Ca2+, Co2+, relative activities: Mg2+: 1.0, Ba2+: 0.77, Ca2+: 0.65, Co2+: 0.31) [Salmonella enterica subsp. enterica serovar Typhimurium]; Co2+ (requires divalent cation, in decreasing order of effectiveness: Mg2+, Ba2+, Ca2+, Co2+, relative activities: Mg2+: 1.0, Ba2+: 0.77, Ca2+: 0.65, Co2+: 0.31) [Salmonella enterica subsp. enterica serovar Typhimurium]; Mg2+ (requires divalent cation, in decreasing order of effectiveness: Mg2+, Ba2+, Ca2+, Co2+, relative activities: Mg2+: 1.0, Ba2+: 0.77, Ca2+: 0.65, Co2+: 0.31) [Salmonella enterica subsp. enterica serovar Typhimurium]
Activators (+): phosphatidylethanolamine (requirement, most effective phospholipid, phosphatidylethanolamine containing unsaturated or cyclopropane acyl groups is more effective than that containing saturated acyl groups) [Salmonella enterica subsp. enterica serovar Typhimurium]; Phospholipid (requirement) [Salmonella enterica subsp. enterica serovar Typhimurium]
Inhibitors (-): iodoacetamide (5 mM, weak) [Salmonella enterica subsp. enterica serovar Typhimurium]; not inhibited by p-chloromercuribenzoate, no detectable inhibition by non-substrate lipopolysaccharides obtained from other mutant strains of Salmonella typhimurium: G30G, G30A, G30, TV119, LT2 [Salmonella enterica subsp. enterica serovar Typhimurium]
KM: 0.03 mM for lipopolysaccharide (in presence of optimal concentrations of phosphatidylethanolamine) [Salmonella enterica subsp. enterica serovar Typhimurium]; 0.1 mM for lipopolysaccharide (in absence of phosphatidylethanolamine) [Salmonella enterica subsp. enterica serovar Typhimurium]; 0.33 mM for UDPglucose [Salmonella enterica subsp. enterica serovar Typhimurium]
Localisation: membrane [Salmonella enterica subsp. enterica serovar Typhimurium]
Post-translational modification: no detectable phospholipid or lipopolysaccharide in the purified enzyme [Salmonella enterica subsp. enterica serovar Typhimurium]
Subunits: monomer (1 * 20000, additional faint bands: 44,5, 49 and 72 kDa, probably a single polypeptide chain, SDS-PAGE) [Salmonella enterica subsp. enterica serovar Typhimurium]
Molecular weight: 20000 Da (several peaks suggesting aggregation of enzyme, sucrose density gradient centrifugation) [Salmonella enterica subsp. enterica serovar Typhimurium]
pH optimum: 7.5-8.5 (Tris-maleate or Tris-Cl buffers) [Salmonella enterica subsp. enterica serovar Typhimurium]
Temperature optimum: 37 °C (assay at) [Salmonella enterica subsp. enterica serovar Typhimurium]
Storage: 4°C, 20% glycerol, for about 5 days: retains full activity, 10% loss of activity per week thereafter [Salmonella enterica subsp. enterica serovar Typhimurium]

Rothfield, L.; Osborn, M.J.; Horecker, B.L. Biosynthesis of bacterial lipopolysaccharide. II. Incorporation of glucose and galactose catalyzed by particulate and soluble enzymes in Salmonella (1964), J. Biol. Chem., 239, 2788-2795.
Organisms: Salmonella enterica subsp. enterica serovar Typhimurium, Salmonella enterica subsp. enterica serovar Typhimurium SL797
Natural substrates and products: UDPglucose + lipopolysaccharide -> UDP + D-glucosyllipopolysaccharide (involved in biosynthesis of cell wall lipopolysaccharide) [Salmonella enterica subsp. enterica serovar Typhimurium, Salmonella enterica subsp. enterica serovar Typhimurium SL797]
Substrates and products: no sugar donors: UDPgalactose, TDPglucose, glucose, glucose-1-phosphate [Salmonella enterica subsp. enterica serovar Typhimurium, Salmonella enterica subsp. enterica serovar Typhimurium SL797]; UDPglucose + lipopolysaccharide -> UDP + D-glucosyllipopolysaccharide (UDPglucose is the only effective glucosyl donor) [Salmonella enterica subsp. enterica serovar Typhimurium, Salmonella enterica subsp. enterica serovar Typhimurium SL797]; UDPglucose + lipopolysaccharide -> UDP + D-glucosyllipopolysaccharide (transfers glucosyl residues to the backbone portion of lipopolysaccharide) [Salmonella enterica subsp. enterica serovar Typhimurium, Salmonella enterica subsp. enterica serovar Typhimurium SL797]; UDPglucose + lipopolysaccharide -> UDP + D-glucosyllipopolysaccharide (transfers glucose only to specific glucose-acceptor sites in the glucose-deficient core polysaccharide) [Salmonella enterica subsp. enterica serovar Typhimurium, Salmonella enterica subsp. enterica serovar Typhimurium SL797]
Metals and ions: Mg2+ (soluble enzyme: MgCl2 stimulates more than MnCl2, optimal concentration: 0.02 M) [Salmonella enterica subsp. enterica serovar Typhimurium]; Mn2+ (soluble enzyme: MgCl2 stimulates more than MnCl2) [Salmonella enterica subsp. enterica serovar Typhimurium]
KM: 0.01 mM for lipopolysaccharide [Salmonella enterica subsp. enterica serovar Typhimurium]; 0.074 mM for UDPglucose [Salmonella enterica subsp. enterica serovar Typhimurium]
Localisation: most of the activity is located in the cell-wall fraction, but also significant activity in soluble fraction [Salmonella enterica subsp. enterica serovar Typhimurium]
pH optimum: 7.8 (soluble enzyme, Tris buffer) [Salmonella enterica subsp. enterica serovar Typhimurium]
Stability: freezing and thawing: rapid loss of activity [Salmonella enterica subsp. enterica serovar Typhimurium]
Storage: -18°C or 4°C, soluble enzyme, overnight storage, 30-50% loss of activity [Salmonella enterica subsp. enterica serovar Typhimurium]

Creeger, E.S.; Rothfield, L.I. Cloning of genes for bacterial glycosyltransferases. I. Selection of hybrid plasmids carrying genes for two glucosyltransferases (1979), J. Biol. Chem., 254, 804-810.
Organisms: Escherichia coli, Escherichia coli K12 CS520, Salmonella enterica subsp. enterica serovar Typhimurium
Protein: recombinant enzyme expressed in Salmonella typhimurium [Escherichia coli, Escherichia coli K12 CS520]
Natural substrates and products: UDPglucose + lipopolysaccharide -> UDP + D-glucosyllipopolysaccharide (involved in biosynthesis of cell wall lipopolysaccharide) [Salmonella enterica subsp. enterica serovar Typhimurium, Escherichia coli]
Substrates and products: no sugar donors: glucose, glucose-6-phosphate, galactose, CDPglucose, TDPglucose, ADPglucose, UDPgalactose, no sugar acceptor: lipopolysaccharide from wild-type Salmonella typhimurium SA722 [Escherichia coli, Escherichia coli K12 CS520]; UDPglucose + lipopolysaccharide -> UDP + D-glucosyllipopolysaccharide (core region of the lipopolysaccharide) [Salmonella enterica subsp. enterica serovar Typhimurium, Escherichia coli, Escherichia coli K12 CS520]; UDPglucose + lipopolysaccharide -> UDP + D-glucosyllipopolysaccharide (transfers glucosyl residues to a heptose residue of lipopolysaccharide) [Salmonella enterica subsp. enterica serovar Typhimurium, Escherichia coli, Escherichia coli K12 CS520]; UDPglucose + lipopolysaccharide -> UDP + D-glucosyllipopolysaccharide (glucose-deficient lipopolysaccharide obtained from Salmonella typhimurium SL1032 as glucose acceptor, incorporation of 0.27 mol glucose per mol of heptose in the acceptor lipopolysaccharide, 53% of the theoretical maximum incorporation) [Escherichia coli, Escherichia coli K12 CS520]; UDPglucose + lipopolysaccharide -> UDP + D-glucosyllipopolysaccharide (specific for UDP-glucose) [Escherichia coli, Escherichia coli K12 CS520]
Metals and ions: requires divalent cations [Escherichia coli]
Activators (+): Phospholipid [Salmonella enterica subsp. enterica serovar Typhimurium]; Phospholipid (activates, minimal activity in absence) [Escherichia coli]
KM: 0.19 mM for UDPglucose [Escherichia coli]; 0.33 mM for UDPglucose [Salmonella enterica subsp. enterica serovar Typhimurium]
Localisation: cytoplasmic membrane [Salmonella enterica subsp. enterica serovar Typhimurium, Escherichia coli]
Temperature optimum: 37 °C (assay at) [Salmonella enterica subsp. enterica serovar Typhimurium, Escherichia coli]
Cloning: rfaG gene encodes enzyme, use of hybrid ColE1 plasmids containing Escherichia coli genes for glycosyltransferases to introduce enzyme into Salmonella typhimurium strains SL1032/pL10-7 and pLC17-24 lacking enzyme, plasmids are capable of correcting the transferase defect [Escherichia coli]
Names used: UDPglucose:(heptosyl)lipopolysaccharide 1,3-glucosyltransferase [Escherichia coli]

Schwingel, J.; St. Michael, F.; Cox, A.; Masoud, H.; Richards, J.; Campagnari, A. A unique glycosyltransferase involved in the initial assembly of Moraxella catarrhalis lipooligosaccharides (2008), Glycobiology, 18, 447-455.
Organisms: Moraxella catarrhalis
Protein: lgt6 (B2KS63), lgt6 (B2KS69), lgt6 (B2KS72)
Function: physiological function (required for the completion of major and minor oligosaccharide chains)
Variants: mutants defective in the expression of lgt 6, truncated lipooligosaccharide isoforms
Cloning: expression in Neisseria meningitidis
Names used: alpha-(1-5)-glucosyltransferase; glycosyltransferase; lgt6; lipooligosaccharide glycosyltransferase

Twelkmeyer, B.; Deadman, M.E.; Haque, E.; Li, J.; Hood, D.W.; Schweda, E.K. The role of lic2B in lipopolysaccharide biosynthesis in Haemophilus influenzae strain Eagan (2011), Carbohydr. Res., 346, 1262-1266.
Organisms: Haemophilus influenzae, Haemophilus influenzae Eagan
Cloning: expressed in Haemophilus influenzae delta-lic2B [Haemophilus influenzae]
Names used: Lic2B [Haemophilus influenzae]

Perumal, D.; Sakharkar, K.R.; Tang, T.H.; Chow, V.T.; Lim, C.S.; Samal, A.; Sugiura, N.; Sakharkar, M.K. Cloning and targeted disruption of two lipopolysaccharide biosynthesis genes, kdsA and waaG, of Pseudomonas aeruginosa PAO1 by site-directed mutagenesis (2010), J. Mol. Microbiol. Biotechnol., 19, 169-179.
Organisms: Pseudomonas aeruginosa
Function: physiological function (essential for growth and survival)
Cloning: construction of a suicide vector
Names used: UDP-glucose(heptosyl) LPS alpha-1,3-glucosyltransferase